MNXR117613: glutathione-S-conjugate glycine hydrolase

Reaction: S-substituted gamma-glutamyl-L-cysteine + glycine = an S-substituted glutathione + H2O
Not balanced or not checked.
Compounds:
- S-substituted gamma-glutamyl-L-cysteine (MNXM12920; chebi:143789), C8H12N2O5S*, charge -1, SMILES [*]SC[C@H](NC(=O)CC[C@H]([NH3+])C(=O)[O-])C(=O)[O-]
- glycine (MNXM29; chebi:57305), C2H5NO2, charge 0, SMILES [NH3+]CC(=O)[O-]
- an S-substituted glutathione (MNXM734335; chebi:90779), C10H15N3O6S*, charge -1, SMILES [*]SC[C@H](NC(=O)CC[C@H]([NH3+])C(=O)[O-])C(=O)NCC(=O)[O-]
- H2O (WATER; mnx:WATER), H2O, charge 0, SMILES [H]O[H]
EC numbers: 3.4.17.25 (glutathione-S-conjugate glycine hydrolase)

The same reaction in each source database:
- MetaCyc RXN-12532: a glutathione-S-conjugate + H2O => a [gamma-glutamyl-L-cysteine]-S-conjugate + glycine
- Rhea 60448: an S-substituted glutathione + H2O = S-substituted gamma-glutamyl-L-cysteine + glycine
